Regulon: MRR1 regulon (part 1 of 2)
Species: Candida albicans SC5314
Database: YEASTRACT+
Systematic name: C3_05920W_A
Product: Mrr1p
Targets: 3573 genes: 566 with DNA binding evidence, 3382 with expression evidence, 375 with both
Sign: positive means that the factor raises the gene's expression

ChIP (direct evidence; PMID 28807921). Strain SC5314. Condition: YPD 30.C. Genes bound (2):
IFD6, MDR1

ChIP (direct evidence; PMID 28807921). Strain SC5314. Condition: Benomyl (50 mg/L during 15min). Genes bound (1):
MDR1

ChIP (direct evidence; PMID 28807921). Strain yLM468. Condition: Control, YPD, 30.C. Genes bound (1):
MDR1

ChIP (direct evidence; PMID 28807921). Strain yLM468. Condition: Benomyl stress (50 microg/mL for 15 min). Genes bound (1):
MDR1

ChIP (direct evidence; PMID 21402859). Strain SC5314. Condition: Control. Genes bound (566):
AAT1, ABC1, ACH1, ADAEC, ADH1, ADH3, ADH4, ADH5, ADP1, AGT1, AHP1, AHR1, ALD5, ALD6, ALK2, ALO1, ALP1, ALS1, ANB1, ARD, ARE2, ARO8, ASR1, ATC1, ATF1,
ATO2, AUR1, AXL1, BAT22, BGL2, BMT4, BRG1, BUB3, BUL4, C1_00020C_A, C1_00880W_A, C1_01130W_A, GAC1, C1_01400C_A, C1_01710W_A, SIP3, C1_03460C_A, IFD1, C1_04030W_A, C1_04470C_A, C1_04580C_A, C1_04990C_A, C1_05010C_A, C1_05150C_A, C1_05160C_A,
C1_05540C_A, C1_06510C_A, C1_06970C_A, C1_06980C_A, C1_07220W_A, C1_07360W_A, C1_07990C_A, C1_09240C_A, C1_09320C_A, C1_09520C_A, C1_10280C_A, C1_10360C_A, C1_10410W_A, C1_10710C_A, C1_11080W_A, C1_11200W_A, C1_11320C_A, C1_11530C_A, YSF3, C1_11690W_A, C1_11850W_A, C1_11860W_A, CWP419, C1_12740W_A, ZMS1,
C1_14020W_A, C1_14310W_A, C1_14320C_A, C1_14330W_A, C1_14350W_A, C1_14430C_A, C2_00490W_A, C2_00630C_A, C2_00640W_A, C2_00760C_A, C2_00770W_A, C2_01450C_A, C2_01740C_A, C2_01750C_A, C2_01930C_A, BNA31, C2_03020C_A, C2_03110W_A, C2_03170W_A, C2_03950W_A, C2_04180C_A, C2_04400W_A, C2_05130W_A, C2_05570C_A, SKY2,
C2_06800C_A, C2_08100W_A, C2_08380C_A, C2_08390W_A, C2_08700C_A, FPK1, C2_08920W_A, C2_09110C_A, C2_09590C_A, C2_09810C_A, C2_10300C_A, C2_10740C_A, C3_00030C_A, C3_00130C_A, C3_00150W_A, C3_00170C_A, C3_00210C_A, C3_01180C_A, C3_01540W_A, C3_01640C_A, C3_01660W_A, C3_02620C_A, C3_03110W_A, C3_03130C_A, C3_03230C_A,
C3_03440C_A, C3_03460C_A, C3_04170W_A, C3_04260W_A, C3_04840C_A, C3_04970C_A, C3_05280C_A, C3_06550C_A, C3_06560W_A, C3_06670C_A, C3_07280C_A, C3_07840C_A, C4_00750C_A, C4_01340W_A, C4_01760W_A, C4_01910W_A, C4_01930C_A, C4_01960C_A, C4_02570C_A, C4_02620C_A, C4_02690W_A, C4_02720C_A, C4_02920W_A, C4_03050C_A, DNF3,
CPD2, AIF1, C4_03370C_A, C4_03950C_A, C4_04190C_A, C4_05390W_A, C4_05400C_A, C4_05590W_A, C4_05810W_A, C4_05900C_A, C4_06420W_A, C4_07200C_A, C4_07210W_A, C5_00250C_A, C5_00260W_A, DNF2, C5_00750C_A, SET5, C5_01040W_A, C5_02280C_A, SRG1, C5_02520W_A, C5_02640W_A, C5_02690W_A, C5_03510C_A,
C5_03670C_A, C5_04980W_A, C5_05360C_A, C5_05440C_A, C6_00490W_A, C6_00800C_A, GPX31, C6_00920W_A, C6_00930C_A, C6_01360W_A, C6_01420C_A, C6_01470W_A, C6_01590W_A, C6_01780C_A, SLM2, C6_02150C_A, C6_02160W_A, C6_02560W_A, C6_02690C_A, C6_02980C_A, C6_02990W_A, C6_03180C_A, C6_03290W_A, C6_03320W_A, C6_03370W_A,
C6_03390W_A, C6_03800C_A, C6_03950C_A, C6_04100W_A, C7_00310C_A, C7_00350C_A, C7_00590W_A, C7_00770W_A, GDA100, C7_01130C_A, C7_01430C_A, C7_01440W_A, C7_01940C_A, C7_01950W_A, C7_02130W_A, C7_03200C_A, C7_03240W_A, C7_03350C_A, C7_03780C_A, C7_03830C_A, C7_03840W_A, C7_04090C_A, C7_04160W_A, C7_04210C_A, C7_04280C_A,
SYF2, CAN2, CAN3, CBP1, CDC19, CDL1, CDR1, CDR11, CDR4, CFL1, CIT1, CPY1, CRP1, CRZ2, CR_00280C_A, CR_00350W_A, CR_00380W_A, CR_01250C_A, CR_04820W_A, CR_05160C_A, CR_05440W_A, CR_05750W_A, CR_05860W_A, CR_06070W_A, CR_06140W_A,
CR_06690C_A, CR_07140C_A, CR_07170W_A, CR_07480W_A, CR_07780W_A, CR_07910C_A, CR_08270W_A, CR_08920W_A, CR_09100C_A, CR_10020C_A, CSA2, CSH1, CSH3, CTA4, CTA7, CTN1, CUP9, CWH8, CYB2, CYC1, CZF1, DAL1, DAL4, DAL9, DAO2,
DLD1, DOT5, DRE2, DUR1,2, DYN1, EAF6, EBP1, ECM18, ECM22, ECM33, EFG1, ELF1, EMC9, EMP46, ERG251, ERG3, ERG5, ERO1, ERV29, ESA1, EST1, ETR1, FAA2-3, FAV2, FBP1,
FCR1, FGR27, FGR34, FGR44, FGR47, FKH2, FLU1, FMO1, FOX2, FRP1, FRP3, FTH1, FUM12, GAC2, GAL1, GAL10, GAL102, GAL7, GAP1, GAP2, GAP6, GAT1, GCA1, GCS1, GDB1,
GDH2, GDH3, GEF2, GIT3, GIT4, GLC7, GLK1, GLN1, GLX3, GLY1, GNP1, GOR1, GPD1, GPD2, GPH1, GPR1, GPX3, GRP2, GSC1, GST2, GUT2, HAP42, HGT1, HGT13, HGT14,
HGT19, HGT2, HGT20, HGT6, HGT7, HIT1, HMO1, HOF1, HOL2, HRQ2, HSP104, HSP21, HSP30, HSP70, HSP78, HXK2, ICL1, IDH1, IDH2, IDP2, IFA14, IFD3, IFD6, IFF9, IFU5,
IHD2, ILV2, IML2, INO2, IPK2, IPL1, ISA1, ISN1, ISU1, KGD1, KGD2, LAP3, LAT1, LCB4, LEU1, LEU42, LIG4, LPD1, LPG20, LSC1, LSC2, LYS1, LYS142, LYS21, MCD4,
MCT1, MDH1-1, MDL2, MDM34, MDR1, MEP1, MET28, MET4, MIA40, MIG1, MIT1, MLS1, MNN1, MNN14, MOH1, MRF1, MRR1, MRR2, MRS7, MSS51, MUC1, NAG4, NCE102, NCP1, NCR1,
NDE1, NRG2, NRM1, NRP1, NUP, OPT1, OSM2, OST1, OYE23, OYE32, PCK1, PDC11, PDR16, PDX1, PDX3, PEX11, PEX19, PGA14, PGA59, PGA7, PGI1, PGK1, PHHB, PHO4, PHO89,
PIR1, PLB3, PLC2, PMA1, POX1-3, PPG1, PRN1, PRP13, PST3, PTC6, PTK2, PTR22, PUT1, PXA1, PYC2, PZF1, RAD16, RAS2, RBT5, RCH1, RGT1, RHB1, RHD1, RHD3, RHR2,
RIB1, RIM101, RIM15, RMT2, RNR22, ROB1, ROD1, RPM2, RPN4, RPN7, RSN1, RSP5, RTA2, RTA3, SAP10, SAP5, SAP6, SAP9, SCS7, SDS24, SEC13, SEC14, SEC18, SEC6, SEC61,
SEF2, SET3, SFU1, SHA3, SIP5, SIT1, SMF12, SNQ2, SNZ1, SOD1, SOD2, SOD6, SOK1, SPT6, SSN6, SSO2, SSR1, SSU1, STP1, STP2, STP4, SUI2, SWD1, SWE1, TAC1,
TDH3, TOS1, TPO2, TPO3, TPO4, TPS3, TRP5, TRX1, TRY3, TUS1, TYE7, UEC1, UFE1, UGA3, UGT51C1, VPS41, VPS8, WAR1, WOR2, WSC2, WSC4, XKS1, XOG1, YCF1, YCP4,
YDC1, YHB1, YHM2, YMX6, YOR1, YTH1, YWP1, ZCF13, ZCF21, ZCF22, ZCF25, ZCF29, ZCF31, ZCF38, ZSF1, ZWF1

Microarray analysis - wt vs TF mutant (indirect evidence; PMID 17983269). Strain SC5314. Condition: YPD 30.C. Genes positively regulated (19):
ADH4, ALS3, IFD1, C2_09810C_A, C5_02690W_A, C7_03780C_A, C7_04090C_A, CAG1, CR_03840C_A, CR_09100C_A, CR_09530C_A, DUO1, DUR1,2, GLX3, HST2, IFD6, MDR1, OYE32, PDC12

Microarray analysis - WT vs TF Deletion (indirect evidence; PMID 17983269). Strain F5. Condition: Grown in YPD medium (10 g yeast extract, 20 g peptone, 20 g glucose per liter) at 30 °C. Transcription factor gene deletion. Genes negatively regulated (3):
ARO10, ERV1, SRR1

Microarray analysis - WT vs TF Deletion (indirect evidence; PMID 17983269). Strain G5. Condition: Grown in YPD medium (10 g yeast extract, 20 g peptone, 20 g glucose per liter) at 30 °C. Transcription factor gene deletion. Genes positively regulated (21):
C1_07980C_A, C1_14330W_A, C2_01450C_A, C4_07200C_A, C7_01910C_A, CDR11, CR_04450C_A, CR_04500C_A, CR_05560W_A, CSH1, CTR1, DRS1, FAS2, FRE7, GAP6, GRP2, HSP78, IMP2, PSF3, TIM22, YAE1

Microarray analysis - WT vs TF Deletion (indirect evidence; PMID 17983269). Strain F5. Condition: Grown in YPD medium (10 g yeast extract, 20 g peptone, 20 g glucose per liter) at 30 °C. Transcription factor gene deletion. Genes positively regulated (5):
C2_04440W_A, C3_02350W_A, CR_04940W_A, OGG1, SEN2

GFP - wt vs TF mutant (indirect evidence; PMID 17983269). Strain SC5314. Condition: YPD + 50 ?g/ml Benomyl at 30oC. Genes positively regulated (1):
MDR1

GFP - wt vs TF mutant (indirect evidence; PMID 17983269). Strain SC5314. Condition: YPD + 50 ug/mL benomyl. Genes positively regulated (1):
MDR1

GFP - wt vs TF mutant (indirect evidence; PMID 17983269). Strain SC5314. Condition: YPD + 0.005% H2O2. Genes positively regulated (1):
MDR1

GFP - wt vs TF mutant (indirect evidence; PMID 17983269). Strain SC5314. Condition: YPD + 0.005% H2O2 at 30oC. Genes positively regulated (1):
MDR1

GFP - wt vs TF mutant (indirect evidence; PMID 18577180). Strain SC5314. Condition: YPD. Genes positively regulated (1):
MDR1

RT-PCR - wt vs TF mutant (indirect evidence; PMID 19527793). Strain SC5314. Condition: SD growth, 35.C, 0.5 mg/L 4-NQO during 1h. Genes positively regulated (1):
MDR1

RT-PCR - wt vs TF mutant (indirect evidence; PMID 28807921). Strain SC5314. Condition: Benomyl (40 mg/L during 15min). Genes positively regulated (3):
IFD1, IFD6, MDR1

RT-PCR - wt vs TF mutant (indirect evidence; PMID 28807921). Strain SC5314. Condition: Benomyl (8 mg/L during 15min). Genes positively regulated (3):
IFD1, IFD6, MDR1

RT-PCR - wt vs TF mutant (indirect evidence; PMID 28807921). Strain yLM468. Condition: Control, YPD, 30.C. Genes positively regulated (3):
IFD1, IFD6, MDR1

RT-PCR - wt vs TF mutant (indirect evidence; PMID 28807921). Strain yLM468. Condition: Oxidative stress (YPD + 0.005% H2O2 for 15 min). Genes positively regulated (1):
MDR1

RT-PCR - wt vs TF mutant (indirect evidence; PMID 28807921). Strain yLM468. Condition: Oxidative stress (YPD + 0.005% H2O2 for 30 min). Genes positively regulated (1):
MDR1

GFP - wt vs TF mutant (indirect evidence; PMID 28953977). Strain SC5314. Condition: Control, YPD, 30.C. Genes positively regulated (1):
FLU1

Northern blot - wt vs TF mutant (indirect evidence; PMID 28953977). Strain SC5314. Condition: Control, YPD, 30.C. Genes positively regulated (2):
MDR1, TPO2

Microarray analysis - WT vs TF Deletion (indirect evidence; PMID 17983269). Strain G5. Condition: Grown in YPD medium (10 g yeast extract, 20 g peptone, 20 g glucose per liter) at 30 °C. Transcription factor gene deletion. Genes negatively regulated (39):
AMO2, AMS1, ARA1, ARR3, PMP5, C1_03720C_A, C1_04430C_A, C1_06660W_A, C1_10500W_A, C1_12140W_A, C2_00690W_A, C2_01250W_A, ZTA1, C2_09860C_A, C3_07670W_A, C4_02340W_A, C4_02620C_A, C5_00140C_A, C6_02410W_A, CAN2, CMD1, CR_02770C_A, CR_06170W_A, CR_09090C_A, FDH1,
GCV3, GRE2, HGT8, HRQ2, IHD1, INO1, MEP1, MEP2, MRV2, OPT3, PST3, RHD1, SUL2, VTC3

RNA-seq analysis - WT vs TF Deletion (indirect evidence; PMID 36084128). Strain KC1407. Condition: Routine growth: YPD (1% yeast extract, 2% peptone, 2% dextrose) at 30 ºC. Added + 50 uM hemin, 30 min. Genes negatively regulated (1122):
AAF1, ABP1, ABP2, ADA2, ADAEC, ADH1, ADH2, ADH5, AHA1, AHP1, AKL1, ALO1, ALS2, ALS4, AMS1, AOX2, APA2, APG7, APL4, APR1, APS3, AQY1, ARA1, ARC15, ARC40,
ARD, ARE2, ARF1, ARF3, ARG83, ARH2, ARO9, ARP2, ARP3, ASM3, ASR1, ASR2, ASR3, ATC1, ATG15, ATM1, ATO5, BBC1, BCY1, BLP1, BMT4, BMT5, BMT7, BMT8, BPH1,
BTS1, BUB3, C1_00020C_A, C1_00030C_A, C1_00090W_A, C1_00210C_A, C1_00270W_A, C1_00310W_A, C1_00320W_A, C1_00420W_A, C1_00470C_A, C1_00530C_A, C1_00580W_A, C1_00630W_A, GEM1, C1_01040W_A, C1_01080W_A, GAC1, C1_01190C_A, C1_01210W_A, C1_01220C_A, C1_01340C_A, C1_01360C_A, C1_01540W_A, C1_01710W_A,
C1_01750W_A, C1_01840C_A, C1_01890C_A, C1_01930W_A, C1_02020W_A, ATG5, C1_02210W_A, MNN44, PMP5, C1_03120W_A, C1_03140W_A, C1_03270W_A, C1_03400W_A, C1_03430W_A, SIP3, C1_03510C_A, C1_03600W_A, C1_03690W_A, C1_03750W_A, C1_03990W_A, C1_04460C_A, C1_04490W_A, C1_04560W_A, C1_04590W_A, C1_04640W_A,
C1_04700C_A, C1_04910C_A, C1_04960C_A, C1_05160C_A, C1_05370C_A, C1_05540C_A, C1_05670W_A, C1_06390W_A, NAA20, C1_06670W_A, C1_06840C_A, C1_06970C_A, C1_07100C_A, C1_07160C_A, C1_07260C_A, C1_07390W_A, C1_07440W_A, C1_07840W_A, C1_07980C_A, OSH2, C1_08240C_A, C1_08350C_A, YPK1, C1_08610C_A, C1_08710W_A,
C1_08760W_A, C1_08780W_A, C1_08800W_A, C1_09000W_A, C1_09210C_A, C1_09220W_A, C1_09240C_A, C1_09310C_A, C1_09650W_A, C1_09770W_A, CUB1, C1_10090C_A, C1_10140C_A, C1_10230C_A, C1_10280C_A, C1_10320W_A, C1_10340W_A, C1_10420C_A, GPC1, C1_10560C_A, C1_10710C_A, C1_10730W_A, C1_10840C_A, C1_10920W_A, C1_11010C_A,
C1_11080W_A, C1_11150W_A, C1_11200W_A, C1_11270W_A, C1_11280W_A, C1_11320C_A, C1_11510C_A, C1_11670W_A, C1_11800C_A, C1_11890W_A, C1_11920W_A, C1_11950W_A, CWP419, C1_12110C_A, POM1, C1_12170C_A, C1_12240C_A, C1_12400C_A, C1_12540W_A, MMS2, C1_12840W_A, C1_12880C_A, C1_13790C_A, C1_14030W_A, C1_14060W_A,
C1_14180W_A, C1_14190C_A, C1_14200W_A, C1_14250C_A, C1_14350W_A, RPN11, C1_14480W_A, C1_14500C_A, C1_14530W_A, C1_14550C_A, C2_00180C_A, C2_00270C_A, C2_00290W_A, C2_00390C_A, C2_00420W_A, C2_00490W_A, C2_00510W_A, C2_00540W_A, C2_00640W_A, C2_00690W_A, C2_00740C_A, C2_00760C_A, C2_00770W_A, C2_00940W_A, C2_01250W_A,
C2_01260W_A, C2_01530C_A, C2_01540W_A, C2_01660C_A, C2_01900C_A, C2_02020W_A, ZRT3, C2_02300W_A, C2_02360C_A, C2_02390W_A, C2_02410W_A, C2_02500W_A, C2_02520W_A, C2_02550C_A, C2_02700C_A, ECS3, C2_02840C_A, C2_02920W_A, C2_02930C_A, C2_03140C_A, C2_03170W_A, C2_03260W_A, C2_03290W_A, C2_03340W_A, C2_03760C_A,
C2_03900C_A, C2_03910C_A, C2_04480W_A, C2_04750W_A, C2_04850C_A, C2_05060C_A, C2_05130W_A, C2_05560W_A, C2_05570C_A, C2_05770W_A, C2_05810W_A, C2_05820W_A, C2_06030W_A, PPX1, C2_06510W_A, C2_06570C_A, SKY2, C2_06780C_A, C2_06890C_A, HSH49, ZTA1, C2_07430C_A, C2_07530C_A, C2_07610C_A, C2_07630C_A,
C2_07640W_A, C2_07720C_A, C2_08100W_A, C2_08390W_A, C2_08620W_A, C2_08690C_A, C2_08830W_A, RPN12, C2_08950W_A, C2_09030W_A, C2_09040W_A, C2_09280C_A, RHA1, C2_09480W_A, C2_09590C_A, C2_09650W_A, C2_09670C_A, C2_09680W_A, C2_09710C_A, C2_09810C_A, C2_09820W_A, C2_09860C_A, C2_09960W_A, C2_09980W_A, C2_10330C_A,
C2_10600W_A, C2_10630W_A, C2_10650W_A, C2_10670W_A, C2_10730W_A, C2_10870W_A, C3_00050C_A, C3_00190W_A, C3_00310C_A, C3_00400C_A, C3_00470W_A, C3_00940W_A, C3_01130C_A, C3_01210C_A, C3_01540W_A, C3_01940C_A, C3_02080W_A, C3_02090C_A, C3_02140C_A, C3_02410C_A, C3_02570W_A, C3_02580C_A, C3_02770C_A, C3_02790W_A, C3_02920W_A,
C3_03100C_A, C3_03150W_A, C3_03230C_A, C3_03410C_A, C3_03510C_A, C3_03740W_A, C3_03760W_A, C3_04130W_A, C3_04330C_A, C3_04360W_A, C3_04590W_A, C3_04720C_A, C3_04750W_A, C3_04800C_A, C3_04920C_A, C3_04970C_A, C3_05090C_A, C3_05360C_A, C3_05450C_A, C3_05550C_A, C3_06140W_A, C3_06270C_A, C3_06280W_A, C3_06290W_A, C3_06490W_A,
C3_06600C_A, C3_06670C_A, C3_06680C_A, C3_06690C_A, C3_06700C_A, C3_06710W_A, C3_06860C_A, C3_06920W_A, C3_07330W_A, C3_07380W_A, C3_07490W_A, C3_07630C_A, C3_07760C_A, C3_07770C_A, C3_07850W_A, VMA6, C4_00030C_A, C4_00050W_A, C4_00060W_A, C4_00070C_A, C4_00260W_A, C4_00290C_A, C4_00320C_A, C4_00410W_A, C4_00580W_A,
C4_00590C_A, C4_00680W_A, C4_00710W_A, C4_00840W_A, C4_00950C_A, C4_01760W_A, C4_01800W_A, C4_01830C_A, C4_01860C_A, C4_01910W_A, C4_01950W_A, C4_01960C_A, C4_01970W_A, C4_02040W_A, C4_02110W_A, C4_02340W_A, PRE7, C4_02570C_A, C4_02620C_A, C4_02690W_A, C4_02860W_A, C4_02920W_A, MGM1, C4_03200C_A, C4_03370C_A,
C4_03600C_A, C4_03710C_A, C4_03810W_A, C4_03960W_A, C4_03990C_A, C4_04090C_A, C4_04140W_A, C4_04250W_A, C4_04270W_A, C4_04440W_A, C4_04600C_A, C4_04620C_A, C4_04670C_A, C4_04750W_A, C4_05080C_A, C4_05380C_A, C4_05440C_A, C4_05810W_A, C4_05900C_A, REV1, C4_06160W_A, C4_06650W_A, C4_06660W_A, C4_06690C_A, C4_06710W_A,
C4_06730C_A, C4_06740C_A, SEM1, C4_07200C_A, C4_07210W_A, C5_00090C_A, C5_00100C_A, C5_00140C_A, C5_00390C_A, C5_00580W_A, C5_00750C_A, C5_00800C_A, C5_01200W_A, C5_01300C_A, C5_01350W_A, C5_01420W_A, C5_01440C_A, C5_01490C_A, INP54, C5_02020C_A, C5_02110W_A, C5_02190C_A, PRE4, SRG1, C5_02390C_A,
C5_02450W_A, C5_02520W_A, C5_02680W_A, C5_02690W_A, C5_02830W_A, C5_03150W_A, C5_03490C_A, C5_03740W_A, C5_03870C_A, C5_04050W_A, C5_04170W_A, C5_04260W_A, C5_04360C_A, C5_04420W_A, C5_04470C_A, C5_04480C_A, C5_04870W_A, C5_05020C_A, C5_05200C_A, C5_05210W_A, PSY4, C5_05360C_A, C5_05510C_A, C6_00180C_A, C6_00210W_A,
C6_00250W_A, C6_00290W_A, C6_00310W_A, C6_00360C_A, C6_00390W_A, C6_00700C_A, C6_00710W_A, C6_00770C_A, C6_00810C_A, GPX31, C6_00890W_A, AIP5, C6_00930C_A, C6_00980C_A, C6_01300W_A, C6_01400W_A, C6_01420C_A, C6_01460C_A, C6_01750C_A, C6_01940W_A, C6_02030C_A, SLM2, CMI1, C6_02160W_A, C6_02200C_A,
C6_02420W_A, C6_02450W_A, C6_02540C_A, C6_02580W_A, C6_02640C_A, C6_02790C_A, C6_02930W_A, C6_02940C_A, C6_03260W_A, C6_03290W_A, C6_03300C_A, C6_03370W_A, CCZ1, C6_03590C_A, C6_03620C_A, C6_03780C_A, C6_03820C_A, C6_03880W_A, C6_03990C_A, C6_04410C_A, C6_04420W_A, C6_04440C_A, C6_04470C_A, C6_04480C_A, C7_00030W_A,
C7_00070C_A, C7_00120W_A, C7_00130W_A, C7_00190W_A, C7_00300W_A, C7_00350C_A, C7_00590W_A, C7_00680W_A, C7_00760C_A, C7_00770W_A, C7_00790W_A, C7_00850W_A, C7_00880C_A, MSC3, C7_01100C_A, C7_01230C_A, C7_01320W_A, C7_01650W_A, C7_01670W_A, C7_01710W_A, C7_01930C_A, C7_01990C_A, C7_02010C_A, C7_02170C_A, C7_02370W_A,
C7_02450W_A, C7_02610C_A, C7_02630W_A, C7_02850W_A, C7_03030W_A, C7_03200C_A, C7_03240W_A, C7_03260C_A, C7_03280C_A, C7_03580C_A, C7_03680W_A, C7_03780C_A, C7_03860W_A, C7_04000W_A, SSQ1, C7_04120W_A, C7_04160W_A, C7_04210C_A, C7_04240C_A, C7_04260W_A, C7_04280C_A, SYF2, CAF16, CAN1, CAP4,
CAS1, CBF1, CBP1, CCS1, CDC23, CDC34, CDC45, CDC48, CDC73, CDR11, CDR4, CFL2, CHS5, CHT3, CHT4, CIRT4B, CLC1, CMK1, CMK2, CPH2, CPR6, CPY1, CRG1, CRN1, CRP1,
CR_00010C_A, CR_00090C_A, CR_00110W_A, CR_00160C_A, CR_00220W_A, CR_00310C_A, CR_00350W_A, CR_00380W_A, CR_00600C_A, CR_00690C_A, CR_00750C_A, CR_00910W_A, CR_00990W_A, CR_01090W_A, CR_01350C_A, CR_01720W_A, CR_01770C_A, CR_02410W_A, CR_02510W_A, CR_02670C_A, CR_02800C_A, CR_02880W_A, CR_02960W_A, CR_03000C_A, CR_03120W_A,
CR_03220C_A, CR_03250C_A, CR_03260W_A, CR_03330W_A, CR_03520C_A, CR_03600C_A, CR_03620C_A, CR_03730C_A, CR_04350C_A, CR_04460C_A, CR_04490C_A, CR_04680C_A, CR_04760C_A, CR_04820W_A, CR_05030W_A, CR_05440W_A, CR_05460W_A, CR_05540C_A, CR_05560W_A, CR_05710C_A, CR_05750W_A, CR_05980W_A, CR_06090W_A, CR_06250W_A, CR_06260W_A,
CR_06290C_A, CR_06380C_A, HRD1, CR_06570C_A, CR_06620W_A, CR_06690C_A, CR_06820W_A, CR_06870C_A, CR_07140C_A, CR_07160C_A, CR_07170W_A, CR_07190W_A, CR_07230W_A, CR_07250C_A, CR_07350W_A, CR_07460C_A, CR_07480W_A, CR_08040W_A, CR_08050C_A, CR_08290W_A, CR_08300C_A, CR_08350W_A, CR_08550W_A, CR_08650C_A, CR_08710W_A,
SLP3, CR_09140C_A, CR_09230C_A, CR_09330C_A, UBC7, CR_09460C_A, CR_09530C_A, CR_09670C_A, CR_09750C_A, CR_09930W_A, CR_10000C_A, CR_10020C_A, CR_10200W_A, CR_10230W_A, CR_10500C_A, CR_10610C_A, CR_10770W_A, CSH1, CSP2, CSP37, CSR1, CST5, CTA1, CTA4, CTA7,
CTA9, CTM1, CUE5, CUP1, CWH41, DAC1, DAK2, DAL5, DAL52, DAL9, DAP1, DDI1, DDR48, DES1, DFG16, DFG5, DIT1, DLD2, DOA1, DOA4, DOS2, DOT5, DPM3, DPP1, DSE1,
DUG3, DUO1, EAF6, EBP1, EBP7, ECI1, ECM21, ECM22, ECM29, ECM331, ECM38, ECM4, ECM7, EHD3, END3, ENG1, EPL1, ERG1, ERG26, ERG9, ERO1, ERV46, ESA1, FAD1, FBA1,
FBP1, FCR1, FCY2, FDH1, FDH3, FGR27, FGR34, FGR41, FGR6-4, FMO1, FMO2, FPG1, FUS1, GAC2, GAD1, GAL1, GAL10, GAL102, GAL7, GAP2, GAT1, GCA1, GCA2, GCY1, GDB1,
GDE1, GEF2, GLC3, GLK1, GLK4, GLO2, GLO3, GLX3, GNP1, GPH1, GPI1, GPM1, GPM2, GPX3, GRE2, GRE3, GRP1, GRP2, GRX1, GST1, GST2, GSY1, GTT11, GUT2, GYP1,
GYP7, HAL21, HAL22, HBR1, HEM13, HEM14, HEM15, HEX1, HGT19, HGT3, HGT5, HGT6, HGT7, HIR1, HMI1, HMO1, HMS1, HOL4, HOS1, HOS3, HPA2, HRT2, HSE1, HSK3, HSM3,
HSP104, HSP12, HSP21, HSP70, HSP78, HXK1, HXK2, HYM1, HYR1, IFA14, IFA21, IFE1, IFE2, IFF4, IFF6, IFK2, IFM3, IFR1, IFU5, ILV5, IML2, INO1, INO4, IPK2, IRO1,
ISC1, ISN1, IST1, KAR2, LAP3, LAP4, LEM3, LEU1, LIG4, LPI9, LPT1, LYP1, LYS142, MAF1, MAK32, MAL2, MAL31, MBP1, MCA1, MDH1, MDH1-3, MEP1, MET14, MET3, MHP1,
MIF2, MIG1, MKK2, MLS1, MNL1, MNN1, MNN12, MNN22, MODF, MOH1, MRF1, MRV2, MSN4, MSN5, MSO1, MUC1, MUM2, MUQ1, MXR1, NAG1, NAG6, NAP1, NBN1, NBP35, NCR1,
NPT1, OBPA, OCA6, OFD1, OFR1, OLE1, OPT2, OPT3, OPT4, ORF298, OSH3, OSM1, OSM2, OYE2, OYE23, OYE32, PAD1, PCK1, PCL7, PDC11, PDE2, PDI1, PDX3, PEP12, PEP7,
PEP8, PEX12, PEX2, PEX5, PEX7, PFK1, PFK2, PFK26, PGA10, PGA23, PGA37, PGA38, PGA4, PGA48, PGA52, PGK1, PGM2, PHHB, PHO114, PHO15, PHO85, PIKA, PIL1, PIR1, PKH2,
PLB3, PLB5, PLC2, PNC1, PNP1, POB3, POL32, POL93, POS5, POT1-2, PPE1, PR26, PRA1, PRB1, PRC2, PRD1, PRE1, PRE10, PRE2, PRE3, PRE5, PRE6, PRE9, PRK1, PRM1,
PRP13, PSA2, PSD1, PSF1, PSF2, PST1, PST3, PTC1, PTC4, PTC6, PTP2, PTR3, PUP1, PUP2, PUP3, PXA1, PXA2, QDR1, RAD14, RAD16, RAD57, RAS2, RBE1, RBT7, RCA1,
RCT1, RGD3, RGT1, RHD3, RHR2, RIB1, RIB3, RIM20, RIM9, RNR22, ROB1, ROT2, RPD31, RPN10, RPN2, RPN3, RPN5, RPN7, RPN8, RPT1, RPT2, RPT4, RPT5, RPT6, RSN1,
RTA4, RVB2, RVS167, SAC6, SAM35, SAP10, SAP9, SBA1, SCL1, SCS7, SCT2, SCW11, SDS22, SDS24, SEC13, SEC18, SEC20, SEC9, SEH1, SFT2, SGE1, SGT2, SHP1, SIP5, SIS1,
SIT1, SKN2, SLD1, SLR1, SMF3, SMI1, SMP2, SMT3, SNF1, SOD5, SOD6, SOU1, SPT10, SPT14, SPT3, SRO77, SRP101, SRV2, SSP96, SSY1, SSY5, STB3, STD1, STF2, STP1,
STP2, STV1, SUA72, SUC1, SUR2, SYN8, TAF4, TDH3, TES15, TFS1, TGL99, THI6, TIM22, TOS4, TPI1, TPK2, TPO3, TPS1, TPS2, TPS3, TRS20, TRS33, TTR1, TUS1, UBA4,
UBC8, UBI4, UBP13, UBP6, UCF1, UFE1, UGA2, UGA32, UGA33, UGP1, UPC2, VID27, VMA10, VPS20, VPS21, VPS24, VPS28, VPS35, VPS4, VPS51, VPS52, VPS53, VPS70, VTC4, VTI1,
WH11, XKS1, XYL2, YAK1, YCP4, YHB1, YKU80, YME1, YPT52, YPT53, YTH1, YUH2, ZCF10, ZCF26, ZCF29, ZCF38, ZCF9, ZNC1, ZRT2, ZSF1, C6_04200C_A, C1_13530W_A

RNA-seq analysis - WT vs TF Deletion (indirect evidence; PMID 36084128). Strain KC1407. Condition: Routine growth: YPD (1% yeast extract, 2% peptone, 2% dextrose) at 30 ºC. Genes negatively regulated (1178):
AAF1, ABG1, ABP1, ABP2, ACS1, ADAEC, ADH1, ADH2, ADH5, AFT2, AGO1, AGP2, AHP1, AKL1, AKR1, ALD6, ALG6, ALG7, ALG9, ALK8, ALO1, ALS2, ALS4, ALT1, AMO1,
AMS1, APA2, APG7, APL4, APM4, APR1, APS3, AQY1, ARA1, ARC18, ARC19, ARC35, ARE2, ARF1, ARF3, ARG1, ARG8, ARH2, ARL3, ARO9, ARP3, ARP8, ARR3, ASE1, ASM3,
ASR1, ASR2, ASR3, ATC1, ATG15, ATG9, ATO10, AUT7, AXL1, AYR2, BBC1, BCY1, BLP1, BMT3, BMT5, BMT6, BMT8, BMT9, BNA4, BPH1, BRO1, BTS1, BUB3, BUD2, C1_00020C_A,
C1_00030C_A, C1_00090W_A, C1_00210C_A, C1_00270W_A, C1_00310W_A, NAA25, C1_00420W_A, C1_00530C_A, C1_00580W_A, C1_00860W_A, GEM1, GAC1, C1_01190C_A, C1_01220C_A, C1_01290C_A, C1_01340C_A, C1_01360C_A, C1_01400C_A, C1_01540W_A, C1_01710W_A, C1_01750W_A, C1_01840C_A, C1_01890C_A, C1_01930W_A, C1_01950C_A,
C1_02000W_A, C1_02020W_A, C1_02040C_A, ATG5, C1_02270C_A, C1_02320C_A, C1_02410C_A, MNN44, PMP5, ATG17, C1_03120W_A, C1_03140W_A, C1_03170C_A, C1_03270W_A, SIP3, C1_03490W_A, C1_03510C_A, C1_03750W_A, C1_03950C_A, C1_03960C_A, C1_04110W_A, C1_04160C_A, C1_04220C_A, C1_04340C_A, C1_04460C_A,
C1_04560W_A, C1_04590W_A, C1_04700C_A, C1_04780C_A, C1_04910C_A, C1_04930C_A, C1_04960C_A, C1_04980C_A, C1_05120W_A, C1_05160C_A, C1_05440C_A, C1_05540C_A, C1_05670W_A, C1_05900W_A, C1_05930C_A, C1_06030C_A, C1_06360W_A, C1_06560W_A, C1_06670W_A, C1_06840C_A, C1_06970C_A, RTT102, C1_07100C_A, C1_07160C_A, C1_07390W_A,
C1_07590C_A, C1_07780W_A, ECO1, C1_07840W_A, C1_07980C_A, C1_08040W_A, C1_08240C_A, C1_08350C_A, C1_08530W_A, YPK1, C1_08760W_A, C1_08780W_A, C1_08800W_A, C1_09000W_A, C1_09070W_A, MNN47, C1_09220W_A, C1_09240C_A, C1_09310C_A, C1_09440W_A, C1_09610W_A, C1_09650W_A, C1_09770W_A, CUB1, C1_10090C_A,
C1_10140C_A, C1_10230C_A, C1_10320W_A, C1_10420C_A, GPC1, C1_10560C_A, C1_10710C_A, C1_10820C_A, C1_10840C_A, C1_10890C_A, C1_10920W_A, C1_11010C_A, C1_11080W_A, C1_11200W_A, C1_11260C_A, C1_11290W_A, C1_11320C_A, C1_11670W_A, C1_11800C_A, C1_11850W_A, C1_11950W_A, CWP419, POM1, C1_12150C_A, C1_12430W_A,
C1_12530C_A, C1_12580W_A, C1_12740W_A, C1_12830C_A, C1_12880C_A, C1_13430C_A, C1_13590W_A, C1_13650C_A, C1_14020W_A, C1_14030W_A, APL1, C1_14190C_A, C1_14200W_A, C1_14350W_A, C1_14630C_A, C2_00360C_A, C2_00390C_A, C2_00420W_A, C2_00490W_A, C2_00510W_A, C2_00540W_A, C2_00640W_A, C2_00740C_A, C2_00760C_A, C2_00770W_A,
C2_00940W_A, C2_01250W_A, ENT2, C2_01540W_A, C2_01650W_A, C2_01660C_A, C2_01900C_A, C2_01910W_A, C2_01920C_A, C2_02020W_A, C2_02110C_A, ZRT3, C2_02390W_A, VAM6, C2_02520W_A, C2_02660W_A, C2_02840C_A, C2_02870W_A, C2_02920W_A, C2_02930C_A, C2_03140C_A, C2_03170W_A, C2_03260W_A, C2_03290W_A, C2_03340W_A,
C2_03490C_A, C2_03530W_A, C2_03760C_A, C2_03800C_A, C2_03900C_A, C2_03910C_A, C2_04000C_A, C2_04300C_A, C2_04480W_A, C2_04740C_A, C2_04850C_A, C2_05130W_A, C2_05570C_A, C2_05810W_A, C2_05820W_A, C2_06040C_A, PPX1, C2_06510W_A, C2_06570C_A, SKY2, C2_06630C_A, C2_06770W_A, HSH49, ZTA1, C2_07280W_A,
C2_07420W_A, C2_07510W_A, C2_07630C_A, C2_07640W_A, C2_07650C_A, C2_07720C_A, C2_08100W_A, C2_08260W_A, C2_08390W_A, C2_08420W_A, C2_08620W_A, C2_08690C_A, C2_08740W_A, FPK1, C2_08910C_A, C2_08950W_A, C2_09030W_A, C2_09280C_A, RHA1, C2_09620W_A, C2_09670C_A, C2_09680W_A, C2_09710C_A, C2_09820W_A, C2_09860C_A,
C2_09960W_A, C2_09980W_A, C2_10050W_A, C2_10330C_A, C2_10600W_A, C2_10630W_A, C3_00050C_A, C3_00190W_A, C3_00400C_A, C3_00940W_A, C3_01060W_A, C3_01130C_A, C3_01180C_A, C3_01210C_A, C3_01540W_A, C3_01820W_A, C3_01940C_A, C3_02080W_A, C3_02120W_A, C3_02140C_A, C3_02290W_A, C3_02340W_A, C3_02410C_A, C3_02770C_A, C3_02790W_A,
C3_02920W_A, C3_03080W_A, C3_03100C_A, C3_03150W_A, C3_03230C_A, C3_03370C_A, C3_03380W_A, C3_03410C_A, C3_03430C_A, C3_03510C_A, C3_03670W_A, C3_03760W_A, C3_04130W_A, C3_04190W_A, C3_04360W_A, C3_04420W_A, C3_04650W_A, C3_04720C_A, C3_04800C_A, C3_04920C_A, C3_04970C_A, C3_05090C_A, C3_05330C_A, C3_05360C_A, C3_05400C_A,
C3_05450C_A, C3_05510W_A, C3_05550C_A, C3_05850W_A, C3_06140W_A, C3_06270C_A, C3_06280W_A, C3_06290W_A, C3_06490W_A, C3_06550C_A, C3_06670C_A, C3_06680C_A, C3_06690C_A, C3_06700C_A, C3_06710W_A, C3_06730W_A, TAF12, C3_06860C_A, C3_06920W_A, C3_06990W_A, C3_07030C_A, C3_07070C_A, C3_07350W_A, C3_07490W_A, C3_07850W_A,
C4_00030C_A, C4_00050W_A, C4_00260W_A, C4_00500W_A, C4_00580W_A, C4_00590C_A, C4_00680W_A, C4_00710W_A, C4_00840W_A, C4_00950C_A, C4_01020C_A, C4_01760W_A, ATG11, C4_01800W_A, C4_01860C_A, C4_01960C_A, C4_01970W_A, C4_02040W_A, GPI14, C4_02110W_A, C4_02330C_A, C4_02450W_A, C4_02570C_A, C4_02620C_A, C4_02690W_A,
C4_02860W_A, C4_03000C_A, MGM1, C4_03200C_A, C4_03370C_A, C4_03500C_A, C4_03600C_A, C4_03690C_A, C4_03710C_A, C4_03810W_A, C4_03860C_A, C4_03920W_A, C4_03960W_A, C4_03990C_A, C4_04110W_A, C4_04620C_A, C4_04660C_A, C4_04750W_A, C4_04980W_A, C4_04990C_A, C4_05000W_A, C4_05080C_A, C4_05340W_A, C4_05350W_A, C4_05380C_A,
C4_05390W_A, C4_05440C_A, C4_05890W_A, C4_05900C_A, C4_05970W_A, C4_06140C_A, TCA17, C4_06620C_A, C4_06650W_A, C4_06660W_A, C4_06730C_A, C4_06740C_A, C4_06770W_A, C4_07200C_A, C4_07210W_A, C5_00390C_A, C5_00750C_A, C5_00760W_A, C5_00800C_A, C5_01290C_A, C5_01490C_A, C5_01880C_A, INP54, C5_02110W_A, SRG1,
C5_02390C_A, C5_02450W_A, C5_02520W_A, C5_02640W_A, C5_02680W_A, C5_02690W_A, C5_02810W_A, C5_02830W_A, C5_03510C_A, C5_03740W_A, C5_03870C_A, C5_03960W_A, C5_04050W_A, C5_04260W_A, C5_04360C_A, C5_04410C_A, C5_04470C_A, C5_04540C_A, C5_04870W_A, C5_05020C_A, C5_05040W_A, C5_05070W_A, C5_05200C_A, C5_05210W_A, C5_05360C_A,
C5_05440C_A, C5_05510C_A, C6_00180C_A, C6_00210W_A, C6_00290W_A, C6_00310W_A, C6_00390W_A, C6_00700C_A, C6_00710W_A, C6_00770C_A, C6_00810C_A, C6_00890W_A, AIP5, C6_00980C_A, C6_01220C_A, C6_01300W_A, C6_01420C_A, C6_01750C_A, C6_01940W_A, C6_02020C_A, C6_02030C_A, SLM2, CMI1, C6_02140W_A, C6_02200C_A,
C6_02420W_A, C6_02580W_A, C6_02680W_A, C6_02790C_A, C6_02940C_A, C6_02990W_A, C6_03050C_A, C6_03070C_A, C6_03150C_A, C6_03240W_A, C6_03290W_A, C6_03300C_A, C6_03370W_A, C6_03420W_A, C6_03520C_A, CCZ1, C6_03590C_A, C6_03780C_A, C6_03820C_A, C6_03990C_A, C6_04120C_A, C6_04410C_A, C6_04480C_A, C6_04550C_A, C7_00030W_A,
C7_00260C_A, C7_00340C_A, C7_00350C_A, C7_00420C_A, C7_00760C_A, C7_00790W_A, GDA100, C7_00880C_A, C7_00910C_A, C7_00920C_A, MSC3, C7_01100C_A, C7_01150W_A, C7_01230C_A, C7_01320W_A, C7_01650W_A, C7_01670W_A, C7_01710W_A, NSL1, C7_01930C_A, C7_01940C_A, C7_02170C_A, C7_02220C_A, C7_02370W_A, C7_02450W_A,
C7_02600C_A, C7_02610C_A, C7_02630W_A, C7_02670W_A, C7_02850W_A, C7_03030W_A, C7_03150W_A, C7_03160W_A, C7_03200C_A, C7_03240W_A, C7_03260C_A, C7_03280C_A, C7_03370C_A, C7_03470W_A, C7_03580C_A, C7_03730C_A, C7_03780C_A, C7_03830C_A, C7_03860W_A, C7_03980W_A, C7_04070C_A, C7_04160W_A, C7_04240C_A, C7_04280C_A, C7_04320W_A,
CAF16, CAN2, CAP4, CAS1, CAT2, CBF1, CBP1, CDC19, CDC34, CDC45, CDC50, CDC55, CDG1, CDR11, CDR4, CHT4, CIP1, CIRT4B, CMK1, CMK2, COG4, COQ4, COX15, CPH2, CPY1,
CRG1, CRP1, CR_00090C_A, CR_00110W_A, CR_00160C_A, CR_00220W_A, CR_00310C_A, CR_00350W_A, CR_00600C_A, CR_00690C_A, CR_00750C_A, CR_00820C_A, CR_00880W_A, CR_00990W_A, CR_01090W_A, CR_01440C_A, CR_01720W_A, CR_02260C_A, CR_02390W_A, CR_02460W_A, CR_02500W_A, CR_02510W_A, CR_02630C_A, CR_02670C_A, CR_02800C_A,
CR_02960W_A, CR_03120W_A, CR_03220C_A, CR_03250C_A, CR_03260W_A, CR_03330W_A, CR_03410W_A, CR_03470W_A, CR_03620C_A, CR_03730C_A, CR_04220C_A, CR_04350C_A, CR_04460C_A, CR_04490C_A, CR_04760C_A, CR_04830C_A, CR_04860C_A, CR_05030W_A, CR_05210W_A, CR_05360C_A, CR_05440W_A, CR_05460W_A, CR_05540C_A, CR_05560W_A, CR_05750W_A,
CR_05760C_A, CR_05770W_A, CR_05980W_A, CR_06010W_A, CR_06250W_A, CR_06260W_A, CR_06290C_A, CR_06380C_A, CR_06430W_A, HRD1, CR_06570C_A, CR_06690C_A, CR_07120C_A, CR_07140C_A, CR_07160C_A, CR_07170W_A, CR_07190W_A, CR_07350W_A, CR_07460C_A, CR_07480W_A, CR_07680C_A, CR_07740W_A, CR_07830C_A, CR_07840C_A, CR_08040W_A,
CR_08290W_A, CR_08300C_A, CR_08430W_A, CR_08550W_A, CR_08650C_A, CR_08710W_A, CR_08920W_A, SLP3, CR_09090C_A, CR_09140C_A, CR_09190C_A, CR_09230C_A, CR_09330C_A, UBC7, CR_09410W_A, CR_09460C_A, CR_09500C_A, CR_09530C_A, CR_09590W_A, CR_09670C_A, CR_09750C_A, CR_09930W_A, CR_10020C_A, CR_10060W_A, CR_10190C_A,
CR_10200W_A, CR_10230W_A, CR_10500C_A, CR_10510W_A, VPS3, CSH1, CSP2, CSP37, CST5, CTA1, CTA26, CTA4, CTA9, CTF5, CTM1, CTR1, CUE5, CUP1, CWH41, CWH43, CWH8, CYB2, DAC1, DAK2, DAL5,
DAL9, DAP1, DDR48, DES1, DFG10, DFG16, DLD2, DOA1, DOA4, DOG1, DOS2, DOT5, DPP1, DPP2, DSL1, DUG3, EAF6, EBP1, EBP7, ECI1, ECM21, ECM331, ECM38, ECM4, EHD3,
